tRNA charging in Synechocystis sp. PCC 6803
Subsystem of iSynCJ816, a genome-scale metabolic model of Synechocystis sp. PCC 6803. It holds 19 reactions and 22 genes.
The model file names no subsystems; reactions are grouped by the subsystem or pathway that their identifiers have in BiGG, VMH, KEGG or MetaCyc, so a group may be only a fragment of its pathway.

- ATP C10H12N5O13P3 + L-Threonine + TRNA(Thr) => AMP C10H12N5O7P + Diphosphate + L-Threonyl-tRNA(Thr) in the cytosol. Threonyl-tRNA synthetase (EC 6.1.1.3), encoded by SGL_RS15335.
- L-Alanine + ATP C10H12N5O13P3 + TRNA(Ala) => L-Alanyl-tRNA(Ala) + AMP C10H12N5O7P + Diphosphate in the cytosol. Alanyl-tRNA synthetase (EC 6.1.1.7), encoded by alaS [SGL_RS11990].
- L-Asparagine + ATP C10H12N5O13P3 + TRNA Asn C10H17O10PR2 => AMP C10H12N5O7P + L-Asparaginyl-tRNA(Asn) + Diphosphate in the cytosol. Asparaginyl-tRNA synthetase (EC 6.1.1.22), encoded by asnS [SGL_RS16775].
- ATP C10H12N5O13P3 + L-Phenylalanine + TRNA(Phe) <=> AMP C10H12N5O7P + L-Phenylalanyl-tRNA(Phe) + Diphosphate in the cytosol. Phenylalanyl-tRNA synthetase (EC 6.1.1.20), encoded by SGL_RS14135 and SGL_RS11275.
- L-Arginine + ATP C10H12N5O13P3 + TRNA(Arg) => AMP C10H12N5O7P + L-Arginyl-tRNA(Arg) + Diphosphate in the cytosol. Arginyl-tRNA synthetase (EC 6.1.1.19), encoded by SGL_RS16720.
- ATP C10H12N5O13P3 + L-Leucine + TRNA(Leu) => AMP C10H12N5O7P + L-Leucyl-tRNA(Leu) + Diphosphate in the cytosol. Leucyl-tRNA synthetase (EC 6.1.1.4), encoded by leuS [SGL_RS05615].
- ATP C10H12N5O13P3 + L-Isoleucine + TRNA(Ile) => AMP C10H12N5O7P + L-Isoleucyl-tRNA(Ile) + Diphosphate in the cytosol. Isoleucyl-tRNA synthetase (EC 6.1.1.5), encoded by SGL_RS06865.
- ATP C10H12N5O13P3 + L-Proline + TRNA(Pro) => AMP C10H12N5O7P + Diphosphate + L-Prolyl-tRNA(Pro) in the cytosol. Prolyl-tRNA synthetase (EC 6.1.1.15), encoded by proS [SGL_RS09270].
- ATP C10H12N5O13P3 + L-Histidine + TRNA(His) => AMP C10H12N5O7P + L-Histidyl-tRNA(His) + Diphosphate in the cytosol. Histidyl-tRNA synthetase (EC 6.1.1.21), encoded by SGL_RS13330.
- ATP C10H12N5O13P3 + Glycine + TRNA(Gly) => AMP C10H12N5O7P + Glycyl-tRNA(Gly) + Diphosphate in the cytosol. Glycyl-tRNA synthetase (EC 6.1.1.14), encoded by glyS [SGL_RS13565] and glyQ [SGL_RS14290].
- ATP C10H12N5O13P3 + TRNA(Val) + L-Valine => AMP C10H12N5O7P + Diphosphate + L-Valyl-tRNA(Val) in the cytosol. Valyl-tRNA synthetase (EC 6.1.1.9), encoded by valS [SGL_RS16980].
- ATP C10H12N5O13P3 + L-Methionine + TRNA(Met) => AMP C10H12N5O7P + L-Methionyl-tRNA (Met) + Diphosphate in the cytosol. Methionyl-tRNA synthetase (EC 6.1.1.10), encoded by SGL_RS14365.
- 10-Formyltetrahydrofolate + L-Methionyl-tRNA (Met) => N-Formylmethionyl-tRNA + H+ + 5,6,7,8-Tetrahydrofolate in the cytosol. Methionyl-tRNA formyltransferase (EC 2.1.2.9), encoded by SGL_RS13995.
- ATP C10H12N5O13P3 + L-Cysteine + TRNA(Cys) => AMP C10H12N5O7P + L-Cysteinyl-tRNA(Cys) + Diphosphate in the cytosol. Cysteinyl-tRNA synthetase (EC 6.1.1.16, 6.1.1.15), encoded by cysS [SGL_RS11450].
- ATP C10H12N5O13P3 + TRNA(Tyr) + L-Tyrosine => AMP C10H12N5O7P + Diphosphate + L-Tyrosyl-tRNA(Tyr) in the cytosol. Tyrosyl-tRNA synthetase (EC 6.1.1.1), encoded by SGL_RS04920 or SGL_RS04935.
- ATP C10H12N5O13P3 + L-Lysine + TRNA(Lys) => AMP C10H12N5O7P + L-Lysine-tRNA (Lys) + Diphosphate in the cytosol. Lysyl-tRNA synthetase (EC 6.1.1.6), encoded by lysS [SGL_RS06545].
- ATP C10H12N5O13P3 + L-Serine + TRNA(Ser) => AMP C10H12N5O7P + Diphosphate + L-Seryl-tRNA(Ser) in the cytosol. Seryl-tRNA synthetase (EC 6.1.1.11), encoded by serS [SGL_RS05225].
- L-Aspartate + ATP C10H12N5O13P3 + TRNA(Asp) => AMP C10H12N5O7P + L-Aspartyl-tRNA(Asp) + Diphosphate in the cytosol. Aspartyl-tRNA synthetase (EC 6.1.1.12, 6.1.1.23), encoded by aspS [SGL_RS08775].
- ATP C10H12N5O13P3 + TRNA(Trp) + L-Tryptophan => AMP C10H12N5O7P + Diphosphate + L-Tryptophanyl-tRNA(Trp) in the cytosol. Tryptophanyl-tRNA synthetase (EC 6.1.1.2), encoded by trpS [SGL_RS07690].